Relations of Homo sapiens cytidine 5'-monophosphate(2-) in Recon X, through Pathway Commons
The pairs below are inferred automatically from reactions and complexes. Any citations are for those, not for the pair itself.

cytidine 5'-monophosphate(2-) is produced from (R)-4'-phosphonatopantothenate(3-) [PMID 11923312, 12906824, 15893380]; 1,2-diacyl-sn-glycerol [PMID 10191259, 10893425, 12216837, 12221122, 17132865]; 1-alkyl-2-acyl-sn-glycerol; CDP(3-) [PMID 40615, 9556635, 10215863, 10400613, 10462544, 10681547 and 12 more]; CDP-choline [PMID 10191259, 10893425, 12216837, 12221122]; CDP-diacylglycerol(2-) [PMID 2425833, 9407135, 10799718, 14702039, 16547353, 16678169]; CDP-ethanolamine(1-) [PMID 10191259, 10893425, 12216837, 12221122, 17132865]; CMP-N-acetyl-beta-neuraminate(2-) [PMID 2373995, 7559389, 7901202, 8027041, 8288606, 8333853 and 36 more]; CTP(4-) [PMID 11923312, 12906824, 15893380]; L-cysteine [PMID 11923312, 12906824, 15893380]; Tn antigen; UDP(3-) [PMID 40615, 9556635, 10400613, 10462544, 10681547, 10948193 and 8 more]; alpha-N-acetylneuraminosyl-(2->3)-[beta-D-galactosyl-(1->3)-N-acetyl-beta-D-galactosaminyl-(1->4)]-beta-D-galactosyl-(1->4)-beta-D-glucosyl-(1<->1')-N-acylsphingosine [PMID 9266697]; alpha-N-acetylneuraminosyl-(2->3)-beta-D-galactosyl-(1->3)-N-acetyl-beta-D-galactosaminyl-(1->4)-[alpha-N-acetylneuraminosyl-(2->3)]-beta-D-galactosyl-(1->4)-beta-D-glucosyl-(1<->1')-N-acylsphingosine(2-) [PMID 8910600, 9199191, 34982351]; alpha-N-acetylneuraminosyl-(2->3)-beta-D-galactosyl-(1->4)-beta-D-glucosyl-(1<->1')-N-acylsphingosine(1-) [PMID 9199191]; alpha-N-acetylneuraminyl-(2->3)-beta-D-galactosyl-(1->3)-N-acetyl-alpha-D-galactosaminyl group [PMID 10536037]; alpha-Neu5Ac-(2->3)-beta-D-Gal-(1->3)-[alpha-Neu5Ac-(2->6)]-beta-D-GalNAc-(1->4)-[alpha-Neu5Ac-(2->3)]-beta-D-Gal-(1->4)-beta-D-Glc-(1<->1')-Cer; alpha-Neu5Ac-(2->3)-beta-D-Gal-(1->3)-beta-D-GalNAc-(1->4)-[alpha-Neu5Ac-(2->8)-alpha-Neu5Ac-(2->3)]-beta-D-Gal-(1->4)-beta-D-Glc-(1<->1')-Cer [PMID 9199191]; alpha-Neu5Ac-(2->3)-beta-D-Gal-(1->3)-beta-D-GalNAc-(1->4)-beta-D-Gal-(1->4)-beta-D-Glc-(1<->1')-Cer [PMID 9199191]; alpha-Neu5NAc-(2->8)-alpha-Neu5NAc-(2->3)-beta-D-Gal-(1->4)-beta-D-Glc-(1<->1')-Cer [PMID 9199191]; alpha-Neup5Ac-(2->3)-beta-D-Galp-(1->3)-beta-D-GalpNAc-(1->4)-[alpha-Neup5Ac-(2->8)-alpha-Neup5Ac-(2->8)-alpha-Neup5Ac-(2->3)]-beta-D-Galp-(1->4)-beta-D-Glcp-(1<->1')-Cer [PMID 9199191]; alpha-Neup5NAc-(2->3)-beta-D-Galp-(1->4)-beta-D-GlcpNAc-(1->3)-beta-D-Galp-(1->4)-beta-D-Glcp-(1<->1')-Cer [PMID 9199191]; beta-D-Gal-(1->3)-[alpha-Neu5Ac-(2->6)]-D-GalNAc-(1->4)-beta-D-Gal-(1->4)-beta-D-Glc-(1<->1')-Cer; beta-D-Gal-(1->3)-beta-D-GalNAc-(1->4)-[alpha-Neu5Ac-(2->8)-alpha-Neu5Ac-(2->3)]-beta-D-Gal-(1->4)-beta-D-Glc-(1<->1')-Cer [PMID 9266697]; beta-D-Galp-(1->3)-beta-D-GalpNAc-(1->3)-alpha-D-Galp-(1->4)-beta-D-Galp-(1->4)-beta-D-Glcp-(1<->1')-Cer [PMID 9266697].
cytidine 5'-monophosphate(2-) is produced from beta-D-galactosyl-(1->3)-N-acetyl-D-galactosaminyl group [PMID 8027041, 10504389]; beta-D-galactosyl-(1->4)-N-acetyl-beta-D-glucosaminyl-(1->3)-beta-D-galactosyl-(1->4)-beta-D-glucosylceramide [PMID 10206952]; beta-D-galactosyl-1,3-(N-acetyl-beta-D-glucosaminyl-1,6)-N-acetyl-D-galactosaminyl group [PMID 7901202, 8027041, 8288606, 8920913, 10504389]; beta-Gal-(1->3)-beta-GalNAc-(1->4)-[alpha-Neu5Ac-(2->8)-alpha-Neu5Ac-(2->8)-alpha-Neu5Ac-(2->3)]-beta-Gal-(1->4)-beta-Glc-(1<->1')-Cer; cytidine [PMID 195585, 1406603, 1996353, 2539852, 2542307, 2548513 and 9 more]; dADP(3-) [PMID 10215863, 10462544, 11912132]; dCDP(3-) [PMID 40615, 10215863, 10462544, 11912132]; dGDP(3-) [PMID 10462544, 11912132]; dUTP [PMID 9923963, 11306702]; diglyceride; ganciclovir; gibberellin A1(1-) [PMID 9266697]; myo-inositol [PMID 2425833, 9407135]; phosphatidylglycerol(1-) [PMID 10799718]; poly(N-acetyllactosamine) [PMID 10206952]; sn-glycerol 3-phosphate(2-) [PMID 10799718, 14702039].
cytidine 5'-monophosphate(2-) is used to produce 1,2-diacyl-sn-glycerol [PMID 10191259, 12221122]; CDP(3-) [PMID 40615, 10215863, 10462544, 11912132, 15630091, 15652174 and 6 more]; CDP-diacylglycerol(2-) [PMID 2425833]; CDP-ethanolamine(1-) [PMID 10191259, 12221122]; UDP(3-) [PMID 40615, 10462544, 11912132]; cytidine [PMID 2129526, 2344353, 2826576, 8450671, 9428647, 9923963 and 8 more]; dADP(3-) [PMID 10215863, 10462544, 11912132, 15630091, 19766732, 21080915 and 1 more]; dCDP(3-) [PMID 40615, 10215863, 10462544, 11912132, 15630091, 19766732 and 2 more]; dGDP(3-) [PMID 10462544, 11912132]; dUTP [PMID 9923963, 11306702]; myo-inositol [PMID 2425833].
cytidine 5'-monophosphate(2-) reacts with 1-phosphatidyl-1D-myo-inositol(1-) [PMID 2425833]; CTP(4-) [PMID 10462544, 11912132]; UTP(4-) [PMID 10462544, 11912132]; dATP(4-) [PMID 10462544, 11912132]; dCTP [PMID 10462544, 11912132]; dGTP [PMID 10462544, 11912132]; dUDP(3-) [PMID 9923963, 11306702]; hydrogenphosphate [PMID 15652174, 16752921, 17095758]; phosphatidylethanolamine [PMID 10191259, 12221122].